# Taurine dioxygenase complex, dimeric
Organism: Escherichia coli K-12
Complex Portal accession: CPX-3190
Also called: 2-aminoethanesulfonate dioxygenase; α-ketoglutarate-dependent taurine dioxygenase; taurine, 2-oxoglutarate:oxygen oxidoreductase (sulfite-forming); TauD complex
Assembly: Homodimer

Catalyzes the conversion of taurine and alpha ketoglutarate to sulfite, aminoacetaldehyde and succinate under sulfur or cysteine starvation conditions. Expression is repressed by the presence of sulfate or cysteine.

Properties: Also exists as homotetramer (CPX-2120).

Gene Ontology: taurine dioxygenase activity (GO:0000908); taurine catabolic process (GO:0019529); taurine binding (GO:0030977); taurine dioxygenase complex (GO:1990205)

Components:
1. iron(2+) (CHEBI:29033), 2 copies
2. tauD (Alpha-ketoglutarate-dependent taurine dioxygenase, UniProt P37610), 2 copies

Ligands: taurine (CHEBI:15891)
EC: 1.14.11.17
Rhea reactions: RHEA:15909
PDB structures: 1otj, 1os7
Evidence: physical interaction evidence used in manual assertion (ECO:0000353); intact:EBI-8789005
References: PMID 22221834